# Rcas_3562 regulon

Organism: Roseiflexus castenholzii DSM 13941
Source: RegPrecise 3
Regulator type: Transcription factor
Size: 8 genes in 1 operons
Method: comparative genomics reconstruction; positions are relative to the first gene's start codon

Regulated operons:
Operon Rcas_3562-galZ-abcP-abcT-abcB-galY-Rcas_3568-Rcas_3569
  Site: TGTCTTATATCCTATGCCATAGGACA at -44 (score 7.4)
  Rcas_3562: Transcriptional regulator, GntR family
  galZ (Rcas_3563): Alpha-galactosidase (EC 3.2.1.22)
  abcP (Rcas_3564): sugar ABC transporter, permease protein
  abcT (Rcas_3565): sugar ABC transporter, permease 2
  abcB (Rcas_3566): sugar ABC transport system, sugar-binding protein
  galY (Rcas_3567): Alpha-galactosidase (EC 3.2.1.22)
  Rcas_3568: hypothetical protein
  Rcas_3569: Putative oxidoreductase

Biological process: Alpha-galactosides utilization
Regulator family: GntR/Others
Regulator locus tag: Rcas_3562
Regulog: Rcas_3562 - Chloroflexia
